Autophagy-related signaling pathways are involved in cancer (Review)
Autophagy-related signaling pathways are involved in cancer (Review). Caixia Chen, et al. Exp Ther Med. 2021 Jul;22(1):710. PMC8120650, F4

AMPK signaling pathway in autophagy and cancer. AMPK may form a heterotrimeric complex that contains a catalytic α-subunit and regulatory β- and γ-subunits. Following AMP binding to the γ-subunit, the allosteric activation complex is phosphorylated at threonine 172 and is phosphorylated by upstream LKB1 at the activation loop of the alpha subunit, which induces autophagy. AMPK can also act on the downstream factors, TSC2, p53 and p27kip1, and mediate cancer formation and development.

Possible Homo sapiens genes, matched automatically to the figure's text: MTOR, ULK1, TSC2
